MNXR158755: Acyl Coenzyme A:Cholesterol O-Acyltransferase

Reaction: Cholesterol-Ester-6,9,12,15,18,21-Tetra + CoA = (6Z,9Z,12Z,15Z,18Z,21Z)-tetracosahexaenoyl-CoA + cholesterol
Not balanced or not checked.

The same reaction in each source database:
- BiGG HMR_3667 (Acyl Coenzyme A:Cholesterol O-Acyltransferase): Coenzyme A + Cholesterol-Ester-6,9,12,15,18,21-Tetra = Chsterol c + Tetracosahexaenoyl coenzyme A
